A biochemical reaction

Equation
Retinol + 2 Reduced adrenal ferredoxin + 2 H+ + Oxygen <=> all-trans-3,4-Didehydroretinol + 2 Oxidized adrenal ferredoxin + 2 H2O

Compounds
  H2O (C00001, H2O)
  Oxygen (C00007, O2)
  H+ (C00080, H)
  Retinol (C00473, C20H30O)
  Reduced adrenal ferredoxin (C00662)
  Oxidized adrenal ferredoxin (C00667)
  all-trans-3,4-Didehydroretinol (C21797, C20H28O)

Substrate-product pairs
  Retinol / all-trans-3,4-Didehydroretinol (RC00248)

Pathways
  Retinol metabolism (map00830)

The reaction described above: all-trans-retinol,reduced adrenodoxin:oxygen 3,4-oxidoreductase
KEGG reaction R11952

Enzymes
  all-trans-retinol 3,4-desaturase (EC 1.14.19.53)

Orthologs
  all-trans-retinol 3,4-desaturase (CYP27C1, K17951): human CYP27C1
